MNXR188596: 2-oxoglutarate synthase (rev)

Reaction: succinyl-CoA + CO2 + a reduced ferredoxin [iron-sulfur] cluster = 2-oxoglutarate + an oxidized ferredoxin [iron-sulfur] cluster + CoA
Not balanced or not checked.
Compounds:
- succinyl-CoA (MNXM1104774; chebi:57292), C25H35N7O19P3S, charge -5, SMILES CC(C)(COP(=O)([O-])OP(=O)([O-])OC[C@H]1O[C@@H](N2C=NC3=C2N=CN=C3N)[C@H](O)[C@@H]1OP(=O)([O-])[O-])[C@@H](O)C(=O)NCCC(=O)NCCSC(=O)CCC(=O)[O-]
- CO2 (MNXM13; chebi:16526), CO2, charge 0, SMILES O=C=O
- a reduced ferredoxin [iron-sulfur] cluster (MNXM169; metacycM:Reduced-ferredoxins), Fe2S2*8, charge 1, SMILES [*][*][Fe+2]1([*][*])[S-2][Fe+3]([*][*])([*][*])[S-2]1
- 2-oxoglutarate (MNXM1368744; chebi:16810), C5H4O5, charge -2, SMILES O=C([O-])CCC(=O)C(=O)[O-]
- an oxidized ferredoxin [iron-sulfur] cluster (MNXM178; metacycM:Oxidized-ferredoxins), Fe2S2*8, charge 2, SMILES [*][*][Fe+3]1([*][*])[S-2][Fe+3]([*][*])([*][*])[S-2]1
- CoA (MNXM727276; chebi:57287), C21H32N7O16P3S, charge -4, SMILES CC(C)(COP(=O)([O-])OP(=O)([O-])OC[C@H]1O[C@@H](N2C=NC3=C2N=CN=C3N)[C@H](O)[C@@H]1OP(=O)([O-])[O-])[C@@H](O)C(=O)NCCC(=O)NCCS
EC numbers: 1.2.7.3 (2-oxoglutarate synthase)

The same reaction in each source database:
- BiGG OOR3r (2-oxoglutarate synthase (rev)): CO2 CO2 + Succinyl-CoA + Reduced ferredoxin = 2-Oxoglutarate + Coenzyme A + H+ + Oxidized ferredoxin
- ModelSEED rxn05939 (2-oxoglutarate synthase (rev); 2-oxoglutarate synthase; OOR2r; ferredoxinoxidoreductase): CO2 + H+ + Succinyl-CoA + Reducedferredoxin = CoA + 2-Oxoglutarate + Oxidizedferredoxin
- ModelSEED rxn31312 (2-oxoglutarate synthase; 2-oxoglutarate synthase (rev); R_R01197_m; ferredoxinoxidoreductase): CO2 + H+ + Succinyl-CoA + Reducedferredoxin = CoA + 2-Oxoglutarate + Oxidizedferredoxin
